SynGO synapse annotation of Hnrnpf
GO-CAM causal activity model. Organism: Mus musculus.
Rationale: The protein co-purifies with post-synaptic densities in a purification scheme starting from juvenile mouse hippocampus, and is identified by mass spectrometry. - The protein is listed in Sup.Table S12 tab "other fractions". 19/09/2018 Pim - Protein mentioned on row 2922 of Suppl.Table.12. Experimental description: "juvenile mouse hippocampus"
Gene products: Hnrnpf

Annotated activities:
1. activity of Hnrnpf [cell fractionation, mass spectrometry: PMID 25211037]
   occurs in: synapse (part of hippocampal formation) [PMID 25211037]